lepa (ZFIN:ZDB-GENE-081001-1)
Organism: Danio rerio
Type: Gene Ontology causal activity model

Annotated activities:
- lepa acts causally upstream of or within camera-type eye development [PMID 22841760]
- lepa acts causally upstream of or within inner ear development [PMID 22841760]
- lepa acts causally upstream of or within nervous system development [PMID 22841760]